Ortholog: Vibrio phage DNA helicase
KEGG ortholog K26925

Functional classification:
KEGG Orthology (KO) > Not Included in Pathway or Brite > Unclassified: genetic information processing > Viral proteins
